Data on one enzyme class from the literature (BRENDA) (part 4 of 4)
Reaction: Exonucleolytic cleavage in the 3'- to 5'- direction to yield nucleoside 5'-phosphates

Purification:
- 100fold; Rattus norvegicus [Kumagai 1979]
- 200fold; Saccharomyces cerevisiae [Stevens 1978]
- 28.6fold; Lacticaseibacillus casei [Keir 1964]
- 30fold; Escherichia coli [Spahr 1964]
- 370fold, nearly to homogeneity; Rattus norvegicus [Kumagai 1985]
- 5300-26500fold, to homogeneity; Homo sapiens [Caruccio 1994]
- all mutants, with the exception of R500K, by histidine affinity chromatography and the AKTA fast protein liquid chromatography system; Escherichia coli [Barbas 2009]
- anion exchange chromatography at denaturing conditions, in some cases followed by isoelectric focusing and dye binding chromatography; Trypanosoma brucei [Brecht 2005]
- by affinity chromatography; Escherichia coli [Arraiano 2008]
- by centrifugation, ion exchange and hydrophobic interaction chromatography; Escherichia coli [Garza-Sanchez 2009]
- by histidine affinity chromatography and an AKTA HPLC system; Salmonella enterica subsp. enterica serovar Typhimurium, Streptococcus pneumoniae [Domingues 2009]
- Escherichia coli strain BL21(DE3); Escherichia coli [Amblar 2005]
- full-length protein and mutants purified by affinity Ni-NTA chromatography, followed by ion exchange chromatography and gel filtration. 242-1001 construct purified to homogeneity; Saccharomyces cerevisiae [Lorentzen 2008]
- includes glutathione-Sepharose resin chromatography; Saccharomyces cerevisiae [Burkard 2000]
- partial purification that includes DEAE-Sepharose chromatography; Bacillus subtilis [Oussenko 2000]
- partial purification, 500-700fold; Homo sapiens [Ning Kwan 1977]
- partial purification, between 50-100fold; Escherichia coli [Schmidt 1978]
- purification includes M2-agarose affinity resin; Drosophila melanogaster [Andrulis 2002]
- purified by inmunoprecipitation; Homo sapiens [Jiang 2002]
- purified on protein A-agarose and affinity GST-AtRrp4p inmobilized on nitrocellulose; Arabidopsis thaliana [Chekanova 2002]
- recombinant; Saccharomyces cerevisiae [Dziembowski 2007]
- recombinant His- or FLAG-tagged wild-type non-acetylated and acetylated and mutants from Escherichia coli strain BL21(DE3) by affinity chromatography; Escherichia coli [Song 2016]
- recombinant His6-tagged wild-type and mutant enzymes from Escherichia coli strain BL21(DE3) by nickel affinity chromatography; Escherichia coli [Reis 2019]
- recombinant RC-RNase 2 refolded from Escherichia coli strain BL21(DE3) inclusion bodies, further purification of the dialyzed enzyme by two different steps of cation exchange chromatography. The native enzyme is purified from oocytes by ultracentrifugation, extraction of the yolk granules from the pellet, followed by cation exchange chromatography; Lithobates catesbeianus [Hsu 2015]
- RNase R and RNase II constructs, full-length wild-type RNase R and RNase R mutant D278N; Escherichia coli [Vincent 2009]
- Rrp44-exosome (RE) architecture suggests an active site sequestration mechanism for strict control of 3' exoribonuclease activity in the RE complex; Saccharomyces cerevisiae [Wang 2007]
- to apparent homogeneity, 270fold; Escherichia coli [Gupta 1977]
- wild-type and RNase II mutants purified by affinity chromatography; Escherichia coli [Barbas 2008]

Renaturation:
- recombinant RC-RNase 2 from Escherichia coli strain BL21(DE3) inclusion bodies by solution in 6 M GdnHCl, followed by rapid dilution to a final concentration of 0.07 mg/ml and incubated at 10°C for 24 h with refolding buffer containing Tris-acetate pH 8.5, 0.5 M L-arginine, 3 mM reduced glutathione, and 0.6 mM oxidized glutathione. The refolding solution is concentrated and dialyzed against sodium acetate (pH 5.0); Lithobates catesbeianus [Hsu 2015]

Application:
- analysis; Lacticaseibacillus casei [Keir 1964]
- degradation (RNA-binding domains of RNase II play a more important role in its exoribonuclease activity than they do in the activity of RNase R); Escherichia coli [Vincent 2009]
- medicine (new factor in the IFN-mediated antiviral barrier against HIV-1); Homo sapiens [Espert 2005]

pH Optimum:
- 8 assay at; Escherichia coli [Matos 2010]

Enzyme: EC 3.1.13.1: exoribonuclease II.
Names used:
- RNase II and RNase R are the two Escherichia coli exoribonucleases that belong to the RNase II superfamily of enzymes; Escherichia coli [Matos 2011]
- 3'-5'exoribonuclease; Trypanosoma brucei, Escherichia coli [Brecht 2005, Garza-Sanchez 2009]
- 3-5exoribonuclease; Homo sapiens [Espert 2006, Espert 2005]
- 5'->3' exoribonuclease 2; Homo sapiens [Rother 2016]
- AB205_0003320; Lithobates catesbeianus [Hsu 2015]
- Dis; Saccharomyces cerevisiae [Dziembowski 2007]
- Dis3; Schizosaccharomyces pombe, Homo sapiens [Murakami 2007, Barbas 2008]
- exonuclease ISG20; Homo sapiens [Espert 2006, Espert 2005]
- PfRNase II; Plasmodium falciparum [Zhang 2015]
- RC-RNase 2; Lithobates catesbeianus [Hsu 2015]
- ribonuclease 2; Homo sapiens [Ueki 2008]
- ribonuclease II; Escherichia coli, Homo sapiens [Amblar 2005, McVey 2006, Barbas 2008]
- Ribonuclease R; Pseudomonas putida, Arabidopsis thaliana [Fonseca 2008, Germain 2012]
- RNase; Homo sapiens, Caenorhabditis elegans [Kennedy 2004]
- RNase 2; Homo sapiens, Lithobates catesbeianus [Ueki 2008, Hsu 2015]
- RNase A; Saccharomyces cerevisiae [Nordick 2008]
- RNase II; Escherichia coli, Mammalia, Drosophila sp. (in: flies), Homo sapiens, Saccharomyces cerevisiae, Haloferax volcanii, Caenorhabditis elegans, Embryophyta, Streptomyces coelicolor, Chlamydomonas sp., Synechocystis sp., uncultured Gammaproteobacteria bacterium, Salmonella enterica subsp. enterica serovar Typhimurium, Plasmodium falciparum [Amblar 2005, Bollenbach 2004, McVey 2006, Awano 2008, Barbas 2008, Vincent 2009, Arraiano 2008, Domingues 2009, Barbas 2009, Garza-Sanchez 2009, Matos 2010, Matos 2011, Lu 2013, Pobre 2015, Reis 2019, Song 2016, Zhang 2015]
- RNase R; Escherichia coli, Pseudomonas putida, Legionella pneumophila, Streptococcus pneumoniae [Awano 2008, Fonseca 2008, Barbas 2008, Charpentier 2008, Vincent 2009, Domingues 2009, Garza-Sanchez 2009, Pobre 2015]
- RNase-2; Chelonia mydas [Katekaew 2006]
- RNaseR; Salmonella enterica subsp. enterica serovar Typhimurium [Domingues 2009]
- Rnb; Synechocystis sp., Escherichia coli [Matos 2012, Pobre 2015]
- RNR; Escherichia coli [Pobre 2015]
- RNR1; Arabidopsis thaliana [Germain 2012]
- Rrp44; Saccharomyces cerevisiae, Homo sapiens [Schneider 2007, Wang 2007, Barbas 2008, Lorentzen 2008]
- XRN2; Homo sapiens [Rother 2016]

References:
[Spahr 1964] Spahr, P.F. Purification and properties of ribonuclease II from Escherichia coli (1964), J. Biol. Chem., 239, 3716-3726.
[Schmidt 1978] Schmidt, F.J.; McClain, W.H. An Escherichia coli ribonuclease which removes an extra nucleotide from a biosynthetic intermediate of bacteriophage T4 proline transfer RNA (1978), Nucleic Acids Res., 5, 4129-4139.
[Gupta 1977] Gupta, R.S.; Kasai, T.; Schlessinger, D. Purification and some novel properties of Escherichia coli RNase II (1977), J. Biol. Chem., 252, 8945-8949.
[Ning Kwan 1977] Ning Kwan, C. A cytoplasmic exoribonuclease from HeLa cells (1977), Biochim. Biophys. Acta, 479, 322-331.
[Stevens 1978] Stevens, A. An exoribonuclease from Saccharomyces cerevisiae: effect of modifications of 5'-end groups on the hydrolysis of substrates to 5'-mononucleotides (1978), Biochem. Biophys. Res. Commun., 81, 656-661.
[Keir 1964] Keir, H.M.; Mathog, R.H.; Carter, C.E. Purification of a potassium ion-activated RNA, 5'-phosphodiesterase from Lactobacillus casei (1964), Biochemistry, 3, 1188-1193.
[Kumagai 1979] Kumagai, H.; Igarshi, K.; Tanaka, K.; Nakao, H.; Hirose, S. A microsomal exoribonuclease from rat liver (1979), Biochim. Biophys. Acta, 566, 192-199.
[Kumagai 1985] Kumagai, H.; Nakamura, M.; Ozaki, N.; Igarashi, K.; Hirose, S. Purification and mode of action of a microsomal exoribonuclease from rat liver (1985), Biochim. Biophys. Acta, 827, 431-438.
[Caruccio 1994] Caruccio, N.; Ross, J. Purification of a human polyribosome-associated 3'-5'exoribonuclease (1994), J. Biol. Chem., 269, 31814-31821.
[Oussenko 2000] Oussenko, I.A.; Bechhofer, D.H. The yvaJ gene of Bacillus subtilis encodes a 3-to-5exoribonuclease and is not essential in a strain lacking polynucleotide phosphorylase (2000), J. Bacteriol., 182, 2639-2642.
[Burkard 2000] Burkard, K.T.D.; Butler, J.S. A nuclear 3'-5' exonuclease involved in mRNA degradation interacts with poly(A) polymerase and the hnRNA protein Np13p (2000), Mol. Cell. Biol., 20, 604-616.
[Andrulis 2002] Andrulis, E.D.; Werner, J.; Nazarian, A.; Erdjument-Bromage, H.; Tempst, P.; Lis, J.T. The RNA processing exosome is linked to elongating RNA polymerase II in Drosophila (2002), Nature, 420, 837-841.
[Chekanova 2002] Chekanova, J.A.; Dutko, J.A.; Mian, I.S.; Belostotsky, D.A. Arabidopsis thaliana exosome subunit AtRrp4p is a hydrolytic 3' -> 5' exonuclease containing S1 and KH RNA-binding domains (2002), Nucleic Acids Res., 30, 695-700.
[Jiang 2002] Jiang, T.; Altman, S. A protein subunit of human RNase P, Rpp14, and its interacting partner, OIP2, have 3'->5' exoribonuclease activity (2002), Proc. Natl. Acad. Sci. USA, 99, 5295-5300.
[Amblar 2005] Amblar, M.; Arraiano, C.M. A single mutation in Escherichia coli ribonuclease II inactivates the enzyme without affecting RNA binding (2005), FEBS J., 272, 363-374.
[Espert 2006] Espert, L.; Eldin, P.; Gongora, C.; Bayard, B.; Harper, F.; Chelbi-Alix, M.K.; Bertrand, E.; Degols, G.; Mechti, N. The exonuclease ISG20 mainly localizes in the nucleolus and the Cajal (Coiled) bodies and is associated with nuclear SMN protein-containing complexes (2006), J. Cell. Biochem., 98, 1320-1333.
[Espert 2005] Espert, L.; Degols, G.; Lin, Y.L.; Vincent, T.; Benkirane, M.; Mechti, N. Interferon-induced exonuclease ISG20 exhibits an antiviral activity against human immunodeficiency virus type 1 (2005), J. Gen. Virol., 86, 2221-2229.
[Brecht 2005] Brecht, M.; Niemann, M.; Schluter, E.; Muller, U.F.; Stuart, K.; Goringer, H.U. TbMP42, a protein component of the RNA editing complex in african trypanosomes, has endo-exoribonuclease activity (2005), Mol. Cell, 17, 621-630.
[Kennedy 2004] Kennedy, S.; Wang, D.; Ruvkun, G. A conserved siRNA-degrading RNase negatively regulates RNA interference in C. elegans (2004), Nature, 427, 645-649.
[Bollenbach 2004] Bollenbach, T.J.; Schuster, G.; Stern, D.B. Cooperation of endo- and exoribonucleases in chloroplast mRNA turnover (2004), Prog. Nucleic Acid Res. Mol. Biol., 78, 305-337.
[McVey 2006] McVey, C.E.; Amblar, M.; Barbas, A.; Cairrao, F.; Coelho, R.; Romao, C.; Arraiano, C.M.; Carrondo, M.A.; Frazao, C. Expression, purification, crystallization and preliminary diffraction data characterization of Escherichia coli ribonuclease II (RNase II) (2006), Acta Crystallogr. Sect. F, 62, 684-687.
[Schneider 2007] Schneider, C.; Anderson, J.T.; Tollervey, D. The exosome subunit Rrp44 plays a direct role in RNA substrate recognition (2007), Mol. Cell, 27, 324-331.
[Dziembowski 2007] Dziembowski, A.; Lorentzen, E.; Conti, E.; Seraphin, B. A single subunit, Dis3, is essentially responsible for yeast exosome core activity (2007), Nat. Struct. Mol. Biol., 14, 15-22.
[Murakami 2007] Murakami, H.; Goto, D.B.; Toda, T.; Chen, E.S.; Grewal, S.I.; Martienssen, R.A.; Yanagida, M. Ribonuclease activity of Dis3 is required for mitotic progression and provides a possible link between heterochromatin and kinetochore function (2007), PLoS ONE, 2, e317.
[Wang 2007] Wang, H.W.; Wang, J.; Ding, F.; Callahan, K.; Bratkowski, M.A.; Butler, J.S.; Nogales, E.; Ke, A. Architecture of the yeast Rrp44 exosome complex suggests routes of RNA recruitment for 3 end processing (2007), Proc. Natl. Acad. Sci. USA, 104, 16844-16849.
[Katekaew 2006] Katekaew, S.; Torikata, T.; Araki, T. The complete amino acid sequence of green turtle (Chelonia mydas) egg white ribonuclease (2006), Protein J., 25, 316-327.
[Awano 2008] Awano, N.; Inouye, M.; Phadtare, S. RNase activity of polynucleotide phosphorylase is critical at low temperature in Escherichia coli and is complemented by RNase II (2008), J. Bacteriol., 190, 5924-5933.
[Fonseca 2008] Fonseca, P.; Moreno, R.; Rojo, F. Genomic analysis of the role of RNase R in the turnover of Pseudomonas putida mRNAs (2008), J. Bacteriol., 190, 6258-6263.
[Barbas 2008] Barbas, A.; Matos, R.G.; Amblar, M.; López-Vinas, E.; Gomez-Puertas, P.; Arraiano, C.M. New insights into the mechanism of RNA degradation by ribonuclease II identification of the residue responsible for setting the RNase II end product (2008), J. Biol. Chem., 283, 13070-13076.
[Ueki 2008] Ueki, M.; Takeshita, H.; Fujihara, J.; Takatsuka, H.; Yuasa, I.; Iida, R.; Yasuda, T. Three single nucleotide polymorphisms leading to non-synonymous amino acid substitution in the human ribonuclease 2 and angiogenin genes exhibit markedly less genetic heterogeneity in six populations (2008), Cell Biochem. Funct., 26, 718-722.
[Nordick 2008] Nordick, K.; Hoffman, M.G.; Betz, J.L.; Jaehning, J.A. Direct interactions between the Paf1 complex and a cleavage and polyadenylation factor are revealed by dissociation of Paf1 from RNA polymerase II (2008), Eukaryot. Cell, 7, 1158-1167.
[Charpentier 2008] Charpentier, X.; Faucher, S.P.; Kalachikov, S.; Shuman, H.A. Loss of RNase R induces competence development in Legionella pneumophila (2008), J. Bacteriol., 190, 8126-8136.
[Vincent 2009] Vincent, H.A.; Deutscher, M.P. The roles of individual domains of RNase R in substrate binding and exoribonuclease activity. The nuclease domain is sufficient for digestion of structured RNA (2009), J. Biol. Chem., 284, 486-494.
[Arraiano 2008] Arraiano, C.M.; Barbas, A.; Amblar, M. Characterizing ribonucleases in vitro examples of synergies between biochemical and structural analysis (2008), Methods Enzymol., 447, 131-160.
[Lorentzen 2008] Lorentzen, E.; Basquin, J.; Tomecki, R.; Dziembowski, A.; Conti, E. Structure of the active subunit of the yeast exosome core, Rrp44: diverse modes of substrate recruitment in the RNase II nuclease family (2008), Mol. Cell, 29, 717-728.
[Domingues 2009] Domingues, S.; Matos, R.G.; Reis, F.P.; Fialho, A.M.; Barbas, A.; Arraiano, C.M. Biochemical characterization of the RNase II family of exoribonucleases from the human pathogens Salmonella typhimurium and Streptococcus pneumoniae (2009), Biochemistry, 48, 11848-11857.
[Barbas 2009] Barbas, A.; Matos, R.G.; Amblar, M.; Lopez-Vinas, E.; Gomez-Puertas, P.; Arraiano, C.M. Determination of key residues for catalysis and RNA cleavage specificity: one mutation turns RNase II into a "SUPER-ENZYME" (2009), J. Biol. Chem., 284, 20486-20498.
[Garza-Sanchez 2009] Garza-Sanchez, F.; Shoji, S.; Fredrick, K.; Hayes, C.S. RNase II is important for A-site mRNA cleavage during ribosome pausing (2009), Mol. Microbiol., 73, 882-897.
[Matos 2010] Matos, R.G.; Barbas, A.; Arraiano, C.M. Comparison of EMSA and SPR for the characterization of RNA-RNase II complexes (2010), Protein J., 29, 394-397.
[Matos 2011] Matos, R.G.; Barbas, A.; Gomez-Puertas, P.; Arraiano, C.M. Swapping the domains of exoribonucleases RNase II and RNase R: conferring upon RNase II the ability to degrade ds RNA (2011), Proteins, 79, 1853-1867.
[Lu 2013] Lu, F.; Taghbalout, A. Membrane association via an amino-terminal amphipathic helix is required for the cellular organization and function of RNase II (2013), J. Biol. Chem., 288, 7241-7251.
[Germain 2012] Germain, A.; Kim, S.H.; Gutierrez, R.; Stern, D.B. Ribonuclease II preserves chloroplast RNA homeostasis by increasing mRNA decay rates, and cooperates with polynucleotide phosphorylase in 3 end maturation (2012), Plant J., 72, 96-971.
[Matos 2012] Matos, R.G.; Fialho, A.M.; Giloh, M.; Schuster, G.; Arraiano, C.M. The rnb gene of Synechocystis PCC6803 encodes a RNA hydrolase displaying RNase II and not RNase R enzymatic properties (2012), PLoS ONE, 7, e32690.
[Hsu 2015] Hsu, C.H.; Chang, C.F.; Liao, Y.D.; Wu, S.H.; Chen, C. Solution structure and base specificity of cytotoxic RC-RNase 2 from Rana catesbeiana (2015), Arch. Biochem. Biophys., 584, 70-78 .
[Pobre 2015] Pobre, V.; Arraiano, C. Next generation sequencing analysis reveals that the ribonucleases RNase II, RNase R and PNPase affect bacterial motility and biofilm formation in E. coli (2015), BMC Genomics, 16, 72-83 .
[Rother 2016] Rother, S.; Bartels, M.; Schweda, A.T.; Resch, K.; Pallua, N.; Nourbakhsh, M. NF-kappaB-repressing factor phosphorylation regulates transcription elongation via its interactions with 5'->3' exoribonuclease 2 and negative elongation factor (2016), FASEB J., 30, 174-185 .
[Reis 2019] Reis, F.P.; Barria, C.; Gomez-Puertas, P.; Gomes, C.M.; Arraiano, C.M. Identification of temperature-sensitive mutations and characterization of thermolabile RNase II variants (2019), FEBS Lett., 593, 352-360 .
[Song 2016] Song, L.; Wang, G.; Malhotra, A.; Deutscher, M.P.; Liang, W. Reversible acetylation on Lys501 regulates the activity of RNase II (2016), Nucleic Acids Res., 44, 1979-1988 .
[Zhang 2015] Zhang, Q.; Scherf, A. RNase II A new player enters the game (2015), RNA Biol., 12, 586-589 .